Organism: Pediococcus pentosaceus ATCC 25745
Source: RegPrecise 3
Regulator type: RNA regulatory element
Size: 2 genes in 1 operons
Method: comparative genomics reconstruction; positions are relative to the first gene's start codon

Regulated operons:
- pheS-pheT. Element: AAAGCTCGAAGAGTA... at -207 (score 87.8). Genes: pheS (PEPE_0721): Phenylalanyl-tRNA synthetase alpha chain (EC 6.1.1.20); pheT (PEPE_0722): Phenylalanyl-tRNA synthetase beta chain (EC 6.1.1.20).

Regulon: T-box(Phe) regulon
Biological process: Amino acid metabolism
Effector: Phe-tRNA
Regulator family: RF00230
Regulog: T-box(Phe) - Lactobacillaceae
